Pathway figure: Signaling pathway for adenosine receptors
Paper: Adenosine Receptor Subtypes and the Heart Failure Phenotype: Translating Lessons from Mice to Man. Arthur M. Feldman, et al. Trans Am Clin Climatol Assoc. 2011;122:198-214. PMC3116336, F1
